Epc1: innate immunity interactions
Curated in InnateDB. Organism: Mus musculus.

E2F6 physically interacts with Epc1 (physical interaction). two hybrid, PMID 15536069; anti tag coimmunoprecipitation, epithelial cell, osteosarcoma cell line, PMID 15536069; pull down, PMID 15536069
Epc1 physically interacts with Trim27 (physical interaction). coimmunoprecipitation, testis, PMID 11779184; pull down, PMID 11779184